# Amn
Organism: Mus musculus
Protein name: Protein amnionless

Ligands in cell-cell communication lists:
1. Adenosylcobalamin: listed by MEBOCOST; metabolite transporter